EC 1.14.16.1: phenylalanine 4-monooxygenase (BRENDA) (part 5 of 12)

Ki:
- 0.0000015 mM for bathophenanthroline (vs. tetrahydrobiopterin); Rattus norvegicus [Shiman 1994a]
- 0.0000018 mM for bathophenanthroline (vs. 6-methyl-5,6,7,8-tetrahydropterin); Rattus norvegicus [Shiman 1994a]
- 0.00027 mM for 3,4-Dihydroxystyrene (with 15 min preincubation); Rattus norvegicus [Koizumi 1984]
- 0.0015 mM for (7R)-5,6,7,8-tetrahydrobiopterin; Homo sapiens [Kowlessur 1996]
- 0.0032 mM for 3,4-Dihydroxystyrene (without preincubation); Rattus norvegicus [Koizumi 1984]
- 0.01 mM for catechol; Rattus norvegicus [Kaufman 1987b]
- 0.026 mM for deaza-6-methyltetrahydropterin; Rattus norvegicus [Shiman 1994b]
- 0.07 mM for benzohydroxamate; Rattus norvegicus [Shiman 1994a]
- 0.11 mM for phenylalanine (competitive vs. iron); Pseudomonas sp. [Letendre 1975]
- 0.3 mM for L-tryptophan (competitive vs. iron); Pseudomonas sp. [Letendre 1975]
- 0.3 mM for tyrosine (competitive vs. iron); Pseudomonas sp. [Letendre 1975]
- 0.41 mM for S-methyl-ergothionine (at 37°C, 50 mM potassium phosphate buffer, pH 6.8); Homo sapiens [Patel 2008]
- 0.5 mM for S-methyl-ergothionine (at 37°C, 50 mM potassium phosphate buffer, pH 6.8); Rattus norvegicus [Patel 2008]
- 1.1 mM for 4-Chlorophenylalanine; Homo sapiens [Woo 1974]
- 1.7 mM for Acetohydroxamate; Rattus norvegicus [Shiman 1994a]
- 13.14 mM for S-carboxy-methyl-L-cysteine (at 37°C, 50 mM potassium phosphate buffer, pH 6.8); Rattus norvegicus [Patel 2008]
- 17.23 mM for S-carboxymethyl-L-cysteine (in pooled hepatic cytosolic enzyme fraction, at 37°C); Homo sapiens [Boonyapiwat 2008]
- 17.32 mM for S-methyl-L-cysteine (at 37°C, 50 mM potassium phosphate buffer, pH 6.8); Homo sapiens [Patel 2008]
- 3.5 mM for L-methionine (at 37°C, 50 mM potassium phosphate buffer, pH 6.8); Homo sapiens [Patel 2008]
- 41.53 mM for S-methyl-L-cysteine (at 37°C, 50 mM potassium phosphate buffer, pH 6.8); Rattus norvegicus [Patel 2008]
- 5.01 mM for S-carboxy-methyl-L-cysteine (at 37°C, 50 mM potassium phosphate buffer, pH 6.8); Homo sapiens [Patel 2008]
- 8.11 mM for L-methionine (at 37°C, 50 mM potassium phosphate buffer, pH 6.8); Rattus norvegicus [Patel 2008]

IC50:
- 0.00019 mM for panobinostat (at pH 7.0 and 25°C); Rattus norvegicus [Becher 2016]

KM:
- [S]0.5 (L-phenylalanine): 0.188 mM wild-type,0,109 mM mutant Q215K/N216Y, Vmax (wild-type): 1.9 micromol L-Tyr/min/mg, Vmax (mutant Q215K/N216Y): 6.6 micromol L-Tyr/min/mg, pH 7.0, 25°C; Caenorhabditis elegans [Flydal 2010]
- binding constants for Fe2+ of wild-type and mutant enzymes, overview; Rattus norvegicus [Li 2008]
- kinetic analysis; Caenorhabditis elegans [Calvo 2008]
- kinetic and molecular modelling of sulfur-containing substrates, overview; Homo sapiens, Rattus norvegicus [Patel 2007]
- thermodynamics of iron nitrosyl formation; Chromobacterium violaceum [Han 2006]
- thermodynamics, overview; Chromobacterium violaceum [Loaiza 2008]
- 0.001 mM for 5,6,7,8-tetrahydrobiopterin (using L-phenylalanine as cosubstrate); Mus musculus [Gunasekera 2009]
- 0.002 mM for tetrahydrobiopterin (native liver enzyme); Rattus norvegicus [Abita 1984]
- 0.002-0.004 mM for tetrahydrobiopterin; Rattus norvegicus [Kaufman 1987b]
- 0.0024 mM for L-cyclohexylalanine; Chromobacterium violaceum [Carr 1995]
- 0.0025 mM for tetrahydrobiopterin (S16A mutant enzyme); Rattus norvegicus [Kowlessur 1995]
- 0.0026 mM for tetrahydrobiopterin; Homo sapiens [Abita 1987]
- 0.0027 mM for tetrahydrobiopterin (S16K mutant enzyme); Rattus norvegicus [Kowlessur 1995]
- 0.0028 mM for tetrahydrobiopterin (S16D mutant enzyme); Rattus norvegicus [Kowlessur 1995]
- 0.003 mM for (6R)-5,6,7,8-tetrahydrobiopterin (recombinant enzyme); Homo sapiens [Kowlessur 1996]
- 0.0034 mM for tetrahydrobiopterin (S16E mutant enzyme); Rattus norvegicus [Kowlessur 1995]
- 0.0036 mM for tetrahydrobiopterin (S16N mutant enzyme); Rattus norvegicus [Kowlessur 1995]
- 0.0044 mM for tetrahydrobiopterin (S16Q mutant enzyme); Rattus norvegicus [Kowlessur 1995]
- 0.0046 mM for tetrahydrobiopterin (phosphorylated recombinant wild-type enzyme); Rattus norvegicus [Kowlessur 1995]
- 0.008 mM for (6R)-L-erythro-5,6,7,8-tetrahydrobiopterin (wild-type, pH 7.3, 25°C, measurement by continuous PAH activity assay (direct in-well fluorescence detection): Vmax: 2.277 micromol L-Tyr/min/mg (without L-Phe preincubation)); Homo sapiens [Gersting 2010]
- 0.008 mM for Abz-VAA (mutant Y325L, 25°C, pH 7.0); Homo sapiens [Miranda 2005]
- 0.008 mM for Abz-VAA (mutant enzyme Y325L, 25°C, pH 7.0); Homo sapiens [Miranda 2005]
- 0.00936 mM for tetrahydrobiopterin (pH 6.8, 37°C, cosubstrate L-phenylalanine); Rattus norvegicus [Goreish 2004]
- 0.01-0.015 mM for 6-methyltetrahydropterin; Homo sapiens [Ledley 1987]
- 0.01-0.015 mM for tetrahydrobiopterin (substrate phenylalanine); Rattus norvegicus [Shiman 1987]
- 0.012 mM for tetrahydrobiopterin (chymotrypsin activated liver enzyme); Rattus norvegicus [Abita 1984]
- 0.014 mM for tetrahydrobiopterin (mutant C237R); Homo sapiens [Thorolfsson 2003]
- 0.016 mM for tetrahydrobiopterin (recombinant enzyme); Homo sapiens [Ledley 1987]
- 0.021 mM for tetrahydrobiopterin (recombinant wild-type enzyme, dimeric form); Homo sapiens [Knappskog 1996]
- 0.022 mM for 5,6,7,8-tetrahydrobiopterin (mutant enzyme Y414C, using L-phenylalanine as cosubstrate); Homo sapiens [Steventon 2009a]
- 0.022 mM for L-phenylalanine (mutant enzyme Y414C, in 50 mM potassium phosphate buffer (pH 6.8), at 37°C); Homo sapiens [Steventon 2009b]
- 0.022 mM for tetrahydrobiopterin; Homo sapiens [Leandro 2000]
- 0.023 mM for tetrahydrobiopterin (native liver enzyme in crude extract); Homo sapiens [Ledley 1987]
- 0.0231 mM for 5,6,7,8-tetrahydrobiopterin (using L-phenylalanine as cosubstrate, in pooled hepatic cytosolic enzyme fraction, at 37°C); Homo sapiens [Boonyapiwat 2008]
- 0.02333 mM for 5,6,7,8-tetrahydrobiopterin (using L-phenylalanine as cosubstrate, in pooled hepatic cytosolic enzyme fraction activated with 1 mM lysophosphatidylcholine, at 37°C); Homo sapiens [Boonyapiwat 2008]
- 0.024 mM for (6R)-L-erythro-5,6,7,8-tetrahydrobiopterin (wild-type, pH 7.3, 25°C, measurement by standard discontinuous PAH activity assay (HPLC and fluorimetric detection): Vmax: 3.425 micromol L-Tyr/min/mg (with L-Phe preincubation)); Homo sapiens [Gersting 2010]
- 0.024 mM for 5,6,7,8-tetrahydrobiopterin (mutant enzyme V388M, using L-phenylalanine as cosubstrate); Homo sapiens [Steventon 2009a]
- 0.024 mM for L-phenylalanine (mutant enzyme V388M, in 50 mM potassium phosphate buffer (pH 6.8), at 37°C); Homo sapiens [Steventon 2009b]
- 0.024 mM for tryptophan (truncated enzyme containing C-terminal 334 amino acids, pH 8.0); Homo sapiens [Daubner 1997]
- 0.025 mM for (6R)-5,6,7,8-tetrahydrobiopterin (recombinant enzyme, phenylalanine-activated); Homo sapiens [Kowlessur 1996]
- 0.025 mM for tetrahydrobiopterin (cleaved maltose-binding-protein phenylalanine fusion protein); Homo sapiens [Martinez 1995]
- 0.025 mM for tetrahydrobiopterin (recombinant wild-type enzyme); Rattus norvegicus [Kowlessur 1995]
- 0.025 mM for tetrahydrobiopterin (recombinant wild-type enzyme, tetrameric form); Homo sapiens [Knappskog 1996]
- 0.026 mM for 5,6,7,8-tetrahydrobiopterin (wild type enzyme, using L-phenylalanine as cosubstrate); Homo sapiens [Steventon 2009a]
- 0.026 mM for L-phenylalanine (wild type enzyme, in 50 mM potassium phosphate buffer (pH 6.8), at 37°C); Homo sapiens [Steventon 2009b]
- 0.027 mM for (6R)-L-erythro-5,6,7,8-tetrahydrobiopterin (mutant enzyme R155H, in 100 mM Na-HEPES buffer, pH 7.0, at 25°C); Homo sapiens [Dobrowolski 2009b]
- 0.027 mM for 5,6,7,8-tetrahydrobiopterin (mutant enzyme R261Q, using L-phenylalanine as cosubstrate); Homo sapiens [Steventon 2009a]
- 0.027 mM for Abz-VAA (mutant Y325F, 25°C, pH 7.0); Homo sapiens [Miranda 2005]
- 0.027 mM for Abz-VAA (mutant enzyme Y325F, 25°C, pH 7.0); Homo sapiens [Miranda 2005]
- 0.027 mM for L-phenylalanine (mutant enzyme R261Q, in 50 mM potassium phosphate buffer (pH 6.8), at 37°C); Homo sapiens [Steventon 2009b]
- 0.028 mM for Abz-VAA (wild type enzyme, 25°C, pH 7.0); Homo sapiens [Miranda 2005]
- 0.028 mM for Abz-VAA (wild-type, 25°C, pH 7.0); Homo sapiens [Miranda 2005]
- 0.029 mM for (6R)-L-erythro-5,6,7,8-tetrahydrobiopterin (wild-type, pH 7.0, 25°C); Caenorhabditis elegans [Flydal 2010]
- 0.029 mM for tetrahydrobiopterin (recombinant enzyme); Homo sapiens [Martinez 1995]
- 0.03 mM for (6R)-L-erythro-5,6,7,8-tetrahydrobiopterin (mutant enzyme P416Q, in 100 mM Na-HEPES buffer, pH 7.0, at 25°C); Homo sapiens [Dobrowolski 2009b]
- 0.03-0.04 mM for tetrahydrobiopterin (recombinant wild-type, C237S and C237D mutant enzyme); Homo sapiens [Knappskog 1997]
- 0.031 mM for tetrahydrobiopterin (Gly103-Gln428 deletion mutant, dimeric form); Homo sapiens [Knappskog 1996]
- 0.031 mM for tetrahydrobiopterin (maltose-binding-protein phenylalanine fusion protein); Homo sapiens [Martinez 1995]
- 0.032 mM for 5,6,7,8-tetrahydrobiopterin (mutant enzyme R68S, using L-phenylalanine as cosubstrate); Homo sapiens [Steventon 2009a]
- 0.032 mM for L-phenylalanine (mutant enzyme R68S, in 50 mM potassium phosphate buffer (pH 6.8), at 37°C); Homo sapiens [Steventon 2009b]
- 0.032 mM for tetrahydrobiopterin (Ser2-Gln428 deletion mutant, dimeric form); Homo sapiens [Knappskog 1996]
- 0.032 mM for tetrahydrobiopterin (mutant enzyme Y138E, at pH 7.0 and 25°C); Homo sapiens [Leandro 2017a]
- 0.033 mM for (6R)-L-erythro-5,6,7,8-tetrahydrobiopterin (wild type enzyme, in 100 mM Na-HEPES buffer, pH 7.0, at 25°C); Homo sapiens [Dobrowolski 2009b]
- 0.033 mM for 6,7-dimethyltetrahydropterin; Homo sapiens [Abita 1987]
- 0.033 mM for L-phenylalanine (mutant enzyme W180F, at 30°C, in 50 mM HEPES-NaOH buffer (pH 7.5)); Chromobacterium violaceum [Kino 2009]
- 0.034 mM for tetrahydrobiopterin (Asp112-Lys452 deletion mutant, tetrameric form); Homo sapiens [Knappskog 1996]
- 0.034 mM for tetrahydrobiopterin (mutant C237A); Homo sapiens [Thorolfsson 2003]
- 0.034 mM for tetrahydrobiopterin (mutant C237D); Homo sapiens [Thorolfsson 2003]
- 0.0344 mM for 6,7-dimethyl-5,6,7,8-tetrahydropterin (enzyme form II, substrate L-phenylalanine); Rattus norvegicus [Nakata 1980]
- 0.035 mM for (6R)-L-erythro-5,6,7,8-tetrahydrobiopterin (mutant enzyme R408W, in 100 mM Na-HEPES buffer, pH 7.0, at 25°C); Homo sapiens [Dobrowolski 2009b]
- 0.035 mM for 5,6,7,8-tetrahydrobiopterin (mutant enzyme W180F, at 30°C, in 50 mM HEPES-NaOH buffer (pH 7.5)); Chromobacterium violaceum [Kino 2009]
- 0.035 mM for tetrahydrobiopterin; Caenorhabditis elegans [Calvo 2008]
- 0.035 mM for tetrahydrobiopterin (mutant enzyme Y138F, at pH 7.0 and 25°C); Homo sapiens [Leandro 2017a]
- 0.035 mM for tetrahydrobiopterin (wild-type); Homo sapiens [Thorolfsson 2003]
- 0.037 mM for 6-Methyl-5,6,7,8-tetrahydropterin (enzyme form I, substrate L-phenylalanine); Rattus norvegicus [Nakata 1980]
- 0.037 mM for tetrahydrobiopterin (mutant R68A); Homo sapiens [Thorolfsson 2003]
- 0.037 mM for tetrahydrobiopterin (mutant R68V); Homo sapiens [Thorolfsson 2003]
- 0.039 mM for tetrahydrobiopterin (wild type enzyme, at pH 7.0 and 25°C); Homo sapiens [Leandro 2017a]
- 0.04 mM for (6R)-L-erythro-5,6,7,8-tetrahydrobiopterin (mutant enzyme L348V, in 100 mM Na-HEPES buffer, pH 7.0, at 25°C); Homo sapiens [Dobrowolski 2009b]
- 0.04 mM for 5,6,7,8-tetrahydrobiopterin (mutant enzyme I65T, using L-phenylalanine as cosubstrate); Homo sapiens [Steventon 2009a]
- 0.04 mM for L-phenylalanine (mutant enzyme I65T, in 50 mM potassium phosphate buffer (pH 6.8), at 37°C); Homo sapiens [Steventon 2009b]
- 0.04 mM for L-phenylalanine (using 5,6,7,8-tetrahydrobiopterin as cofactor); Mus musculus [Gunasekera 2009]
- 0.041 mM for tetrahydrobiopterin (truncated enzyme containing C-terminal 334 amino acids); Homo sapiens [Daubner 1997]
- 0.043 mM for 6-methyltetrahydropterin (using L-phenylalanine as cosubstrate); Mus musculus [Gunasekera 2009]
- 0.043 mM for phenylalanine (recombinant enzyme, cofactor (6R)-methyltetrahydropterin); Homo sapiens [Kowlessur 1996]
- 0.044 mM for 6,7-dimethyl-5,6,7,8-tetrahydrobiopterin; Chromobacterium violaceum [Volner 2003]
- 0.044 mM for tetrahydrobiopterin (mutant enzyme Y138K, at pH 7.0 and 25°C); Homo sapiens [Leandro 2017a]
- 0.0444 mM for 6,7-dimethyl-5,6,7,8-tetrahydropterin (enzyme form I, substrate L-phenylalanine); Rattus norvegicus [Nakata 1980]
- 0.045 mM for 6-methyltetrahydropterin; Rattus norvegicus [Kappock 1995]
- 0.045 mM for 6-methyltetrahydropterin (native liver enzyme); Rattus norvegicus [Abita 1984]
- 0.045 mM for 6-methyltetrahydropterin (recombinant enzyme); Homo sapiens [Kowlessur 1996]
- 0.045 mM for 6-methyltetrahydropterin (substrate phenylalanine); Rattus norvegicus [Shiman 1987]
- 0.0455 mM for 6-Methyl-5,6,7,8-tetrahydropterin (enzyme form II, substrate L-phenylalanine); Rattus norvegicus [Nakata 1980]
- 0.047 mM for tetrahydrobiopterin (mutant enzyme Y138A, at pH 7.0 and 25°C); Homo sapiens [Leandro 2017a]
- 0.049 mM for phenylalanine (phenylalanine-activated recombinant enzyme, cofactor tetrahydrobiopterin); Homo sapiens [Kowlessur 1996]
- 0.05 mM for L-phenylalanine (post-translational activation of human cDNA-expressed PAH, activator: NO (nitric oxide) (0.01 mM), Vmax: 33.05 nmoles/min/mg, pH 6.8, 37°C); Homo sapiens [Antypa 2010]
- 0.05 mM for phenylalanine (cofactor tetrahydrobiopterin); Homo sapiens [Abita 1987]
- 0.05 mM for phenylalanine (recombinant enzyme, cofactor tetrahydrobiopterin); Homo sapiens [Kowlessur 1996]
- 0.05-0.06 mM for 6,7-dimethyltetrahydropterin; Rattus norvegicus [Kaufman 1987b]
- 0.05-0.075 mM for L-phenylalanine (recombinant enzyme, cofactor tetrahydrobiopterin); Homo sapiens [Ledley 1987]
- 0.053 mM for (6R)-L-erythro-5,6,7,8-tetrahydrobiopterin (mutant enzyme D143G, in 100 mM Na-HEPES buffer, pH 7.0, at 25°C); Homo sapiens [Dobrowolski 2009b]
- 0.053 mM for tetrahydrobiopterin (recombinant enzyme); Homo sapiens [Daubner 1997]
- 0.054 mM for 2-amino-4-hydroxy-6,7-dimethyltetrahydropteridine; Chromobacterium violaceum [Fujisawa 1987, Nakata 1979]
- 0.055 mM for phenylalanine (recombinant enzyme, cofactor (7R)-5,6,7,8-tetrahydrobiopterin); Homo sapiens [Kowlessur 1996]
- 0.059 mM for L-phenylalanine; Chromobacterium violaceum [Volner 2003]
- 0.06 mM for L-phenylalanine (post-translational activation of human cDNA-expressed PAH, activator: ONOO- (peroxynitrite)(1 mM), Vmax: 32.65 nmoles/min/mg, pH 6.8, 37°C); Homo sapiens [Antypa 2010]
- 0.061 mM for 6-methyltetrahydropterin (recombinant enzyme); Rattus norvegicus [Kappock 1995]
- 0.063 mM for 6-methyl-tetrahydrobiopterin (pH 7.0, 25°C, recombinant mutant DELTA 117PheH V379D); Rattus norvegicus [Pavon 2006]
- 0.065 mM for 6,7-dimethyltetrahydrobiopterin (native enzyme, at pH 6.8 and 25°C); Rattus norvegicus [Abita 1984]
- 0.065 mM for 6,7-dimethyltetrahydrobiopterin (native liver enzyme); Rattus norvegicus [Abita 1984]
- 0.07 mM for L-phenylalanine (post-translational activation of human cDNA-expressed PAH, activator: HO (hydroxyl radical) (0.01 mM), Vmax: 32.3 nmoles/min/mg, pH 6.8, 37°C); Homo sapiens [Antypa 2010]
- 0.0728 mM for 5,6,7,8-tetrahydrobiopterin (wild type enzyme, using S-carboxymethyl-L-cysteine as cosubstrate); Homo sapiens [Steventon 2009a]
- 0.0728 mM for S-carboxymethyl-L-cysteine (wild type enzyme, in 50 mM potassium phosphate buffer (pH 6.8), at 37°C); Homo sapiens [Steventon 2009b]
- 0.073 mM for 6-methyltetrahydropterin (maltose-binding-protein phenylalanine fusion protein); Homo sapiens [Martinez 1995]
- 0.07312 mM for 5,6,7,8-tetrahydrobiopterin (using S-carboxymethyl-L-cysteine as cosubstrate, in pooled hepatic cytosolic enzyme fraction activated with 1 mM lysophosphatidylcholine, at 37°C); Homo sapiens [Boonyapiwat 2008]
- 0.076 mM for O2; Chromobacterium violaceum [Volner 2003]
- 0.07812 mM for 5,6,7,8-tetrahydrobiopterin (using S-carboxymethyl-L-cysteine as cosubstrate, in pooled hepatic cytosolic enzyme fraction, at 37°C); Homo sapiens [Boonyapiwat 2008]
- 0.082 mM for tetrahydrobiopterin (V388M mutant enzyme); Homo sapiens [Leandro 2000]
- 0.083 mM for 6-methyl-tetrahydrobiopterin (pH 7.0, 25°C, recombinant mutant DELTA 117PheH); Rattus norvegicus [Pavon 2006]
- 0.085 mM for 6-methyltetrahydropterin (truncated enzyme containing C-terminal 334 amino acids); Homo sapiens [Daubner 1997]
- 0.086 mM for 5,6,7,8-tetrahydrobiopterin (mutant enzyme L101Y/W180F, at 30°C, in 50 mM HEPES-NaOH buffer (pH 7.5)); Chromobacterium violaceum [Kino 2009]
- 0.087 mM for 6-methyltetrahydropterin (chymotrypsin activated liver enzyme); Rattus norvegicus [Abita 1984]
- 0.088 mM for 6-methyltetrahydropterin (recombinant enzyme); Homo sapiens [Martinez 1995]
- 0.09 mM for 6-methyltetrahydropterin; Homo sapiens [Leandro 2000]
- 0.09 mM for L-phenylalanine (native liver enzyme in crude extract, cofactor 6-methyltetrahydropterin); Homo sapiens [Ledley 1987]
- 0.094 mM for (6R)-L-erythro-5,6,7,8-tetrahydrobiopterin (mutant Q215K/N216Y, pH 7.0, 25°C); Caenorhabditis elegans [Flydal 2010]
- 0.096 mM for tryptophan (truncated enzyme containing C-terminal 334 amino acids, pH 7.0); Homo sapiens [Daubner 1997]
- 0.099 mM for 5,6,7,8-tetrahydrobiopterin (mutant enzyme L101Y, at 30°C, in 50 mM HEPES-NaOH buffer (pH 7.5)); Chromobacterium violaceum [Kino 2009]
- 0.1 mM for 6-methyltetrahydropterin (recombinant enzyme); Homo sapiens [Daubner 1997]
- 0.1 mM for L-Phe (allelic combination wild-type/mutant I65T, Vmax: 1 micromol/min/mg, pH 6.8, 37°C); Homo sapiens [Boonyapiwat 2011]
- 0.1 mM for L-Phe (allelic combination wild-type/mutant R68S, Vmax: 1 micromol/min/mg, pH 6.8, 37°C); Homo sapiens [Boonyapiwat 2011]
- 0.1 mM for L-Phe (allelic combination wild-type/wild-type, Vmax: 3 micromol/min/mg, pH 6.8, 37°C); Homo sapiens [Boonyapiwat 2011]
- 0.105 mM for 6,7-dimethyltetrahydrobiopterin (chymotrypsin activated liver enzyme); Rattus norvegicus [Abita 1984]
- 0.105 mM for 6,7-dimethyltetrahydrobiopterin (chymotrypsin-activated enzyme, at pH 6.8 and 25°C); Rattus norvegicus [Abita 1984]
- 0.111 mM for L-phenylalanine (wild type enzyme, at 30°C, in 50 mM HEPES-NaOH buffer (pH 7.5)); Chromobacterium violaceum [Kino 2009]
- 0.12 mM for L-phenylalanine (pH 7.0, 25°C, with cofactor 6-methyl-tetrahydrobiopterin, recombinant mutant DELTA 117PheH); Rattus norvegicus [Pavon 2006]
- 0.12 mM for L-phenylalanine (post-translational activation of human cDNA-expressed PAH, activator: N-ethylmaleimide (50 mM), Vmax: 9.3 nmoles/min/mg, pH 6.8, 37°C); Homo sapiens [Antypa 2010]
- 0.12 mM for L-phenylalanine (post-translational activation of human cDNA-expressed PAH, activator: lysophosphatidylcholine (5 mM), Vmax: 3.72 nmoles/min/mg, pH 6.8, 37°C); Homo sapiens [Antypa 2010]
- 0.125 mM for tetrahydrobiopterin (in 100 mM Na-HEPES, pH 7.0 at 37°C); Legionella pneumophila [Flydal 2012]
- 0.1365 mM for L-phenylalanine (mutant enzyme Y155A, in 0.1 M Na-HEPES (pH 7.4) at 30°C); Chromobacterium violaceum [Ronau 2013]
- 0.137 mM for L-phenylalanine (mutant enzyme D139N, at pH 7.4 and 20°C); Chromobacterium violaceum [Ronau 2014]
- 0.138 mM for L-phenylalanine (cofactor tetrahydrobiopterin); Homo sapiens [Leandro 2000]
- 0.14 mM for 5,6,7,8-tetrahydrobiopterin (mutant enzyme R68S, using S-carboxymethyl-L-cysteine as cosubstrate); Homo sapiens [Steventon 2009a]
- 0.14 mM for 5,6,7,8-tetrahydrobiopterin (wild type enzyme, at 30°C, in 50 mM HEPES-NaOH buffer (pH 7.5)); Chromobacterium violaceum [Kino 2009]
- 0.14 mM for L-phenylalanine; Chromobacterium violaceum [Fujisawa 1987, Nakata 1979]
- 0.14 mM for L-phenylalanine (post-translational activation of human cDNA-expressed PAH, activator: H2O2 (0.1 mM), Vmax: 28.4 nmoles/min/mg, pH 6.8, 37°C); Homo sapiens [Antypa 2010]
- 0.14 mM for L-phenylalanine (post-translational activation of human cDNA-expressed PAH, activator: L-Phe (4 mM), Vmax: 1.86 nmoles/min/mg, pH 6.8, 37°C); Homo sapiens [Antypa 2010]
- 0.14 mM for S-carboxymethyl-L-cysteine (mutant enzyme R68S, in 50 mM potassium phosphate buffer (pH 6.8), at 37°C); Homo sapiens [Steventon 2009b]
- 0.143 mM for 5,6,7,8-tetrahydrobiopterin (mutant enzyme Y414C, using S-carboxymethyl-L-cysteine as cosubstrate); Homo sapiens [Steventon 2009a]
- 0.143 mM for S-carboxymethyl-L-cysteine (mutant enzyme Y414C, in 50 mM potassium phosphate buffer (pH 6.8), at 37°C); Homo sapiens [Steventon 2009b]
- 0.145 mM for L-phenylalanine (truncated enzyme containing C-terminal 334 amino acids); Homo sapiens [Daubner 1997]
- 0.146 mM for 5,6,7,8-tetrahydrobiopterin (mutant enzyme V388M, using S-carboxymethyl-L-cysteine as cosubstrate); Homo sapiens [Steventon 2009a]
- 0.146 mM for S-carboxymethyl-L-cysteine (mutant enzyme V388M, in 50 mM potassium phosphate buffer (pH 6.8), at 37°C); Homo sapiens [Steventon 2009b]
- 0.15 mM for 5,6,7,8-tetrahydrobiopterin (mutant enzyme I65T, using S-carboxymethyl-L-cysteine as cosubstrate); Homo sapiens [Steventon 2009a]
- 0.15 mM for S-carboxymethyl-L-cysteine (mutant enzyme I65T, in 50 mM potassium phosphate buffer (pH 6.8), at 37°C); Homo sapiens [Steventon 2009b]
- 0.152 mM for 6,7-dimethyl-5,6,7,8-tetrahydropterin (wild type enzyme, at pH 7.4 and 20°C); Chromobacterium violaceum [Ronau 2014]
- 0.155 mM for 5,6,7,8-tetrahydrobiopterin (mutant enzyme R261Q, using S-carboxymethyl-L-cysteine as cosubstrate); Homo sapiens [Steventon 2009a]
- 0.155 mM for S-carboxymethyl-L-cysteine (mutant enzyme R261Q, in 50 mM potassium phosphate buffer (pH 6.8), at 37°C); Homo sapiens [Steventon 2009b]
- 0.16 mM for L-phenylalanine (in pooled hepatic cytosolic enzyme fraction activated with 1 mM lysophosphatidylcholine, at 37°C); Homo sapiens [Boonyapiwat 2008]
- 0.17 mM for phenylalanine (cofactor 6-methyltetrahydropterin, recombinant enzyme); Rattus norvegicus [Kappock 1995]
- 0.175 mM for L-phenylalanine (cofactor tetrahydrobiopterin, recombinant enzyme); Homo sapiens [Martinez 1995]
- 0.18 mM for phenylalanine (cofactor 6-methyltetrahydropterin); Rattus norvegicus [Shiman 1987, Kappock 1995]
- 0.183 mM for phenylalanine (S16E mutant enzyme); Rattus norvegicus [Kowlessur 1995]
- 0.187 mM for phenylalanine (phosphorylated recombinant wild-type enzyme); Rattus norvegicus [Kowlessur 1995]
- 0.194 mM for L-phenylalanine (cofactor tetrahydrobiopterin, maltose-binding-protein phenylalanine fusion protein); Homo sapiens [Martinez 1995]
- 0.2 mM for (7R)-5,6,7,8-tetrahydrobiopterin (recombinant enzyme); Homo sapiens [Kowlessur 1996]
- 0.2 mM for L-Phe (allelic combination wild-type/mutant Y414C, Vmax: 1 micromol/min/mg, pH 6.8, 37°C); Homo sapiens [Boonyapiwat 2011]
- 0.2 mM for phenylalanine (cofactor tetrahydrobiopterin); Rattus norvegicus [Kaufman 1987b, Shiman 1987]
- 0.2 mM for phenylalanine (recombinant wild-type enzyme); Rattus norvegicus [Kowlessur 1995]
- 0.217 mM for phenylalanine (S16Q mutant enzyme); Rattus norvegicus [Kowlessur 1995]
- 0.225 mM for L-phenylalanine (mutant enzyme D139N, at pH 7.4 and 20°C); Chromobacterium violaceum [Ronau 2014]
- 0.236 mM for 6,7-dimethyl-5,6,7,8-tetrahydropterin (mutant enzyme D139N, at pH 7.4 and 20°C); Chromobacterium violaceum [Ronau 2014]
- 0.236 mM for L-phenylalanine (cofactor tetrahydrobiopterin, cleaved maltose-binding-protein phenylalanine fusion protein); Homo sapiens [Martinez 1995]
- 0.244 mM for L-phenylalanine (wild type enzyme, at pH 7.4 and 20°C); Chromobacterium violaceum [Ronau 2014]
- 0.244 mM for L-phenylalanine (wild type enzyme, in 0.1 M Na-HEPES (pH 7.4) at 30°C); Chromobacterium violaceum [Ronau 2013]
- 0.25 mM for L-phenylalanine (using 6-methyltetrahydropterin as cofactor); Mus musculus [Gunasekera 2009]
- 0.253 mM for L-phenylalanine (mutant enzyme L101Y/W180F, at 30°C, in 50 mM HEPES-NaOH buffer (pH 7.5)); Chromobacterium violaceum [Kino 2009]
- 0.254 mM for 6,7-dimethyl-5,6,7,8-tetrahydropterin (mutant enzyme D139N, at pH 7.4 and 20°C); Chromobacterium violaceum [Ronau 2014]
- 0.254 mM for phenylalanine (S16K mutant enzyme); Rattus norvegicus [Kowlessur 1995]
- 0.26 mM for L-phenylalanine (at 37°C, 50 mM potassium phosphate buffer, pH 6.8); Rattus norvegicus [Patel 2008]
- 0.26 mM for L-phenylalanine (pH 6.8, 37°C); Rattus norvegicus [Goreish 2004]
- 0.262 mM for 6,7-dimethyl-5,6,7,8-tetrahydropterin (mutant enzyme D139N, at pH 7.4 and 20°C); Chromobacterium violaceum [Ronau 2014]
- 0.266 mM for phenylalanine (S16D mutant enzyme); Rattus norvegicus [Kowlessur 1995]
- 0.287 mM for L-phenylalanine (wild type enzyme, 5 min preincubation with L-phenylalanine, 100 mM Tris-HCl (pH 7.5), at 37°C); Dictyostelium discoideum [Kim 2012]
- 0.287 mM for phenylalanine (S16N mutant enzyme); Rattus norvegicus [Kowlessur 1995]
- 0.288 mM for phenylalanine (S16A mutant enzyme); Rattus norvegicus [Kowlessur 1995]
- 0.3 mM for S-methyl-ergothionine (at 37°C, 50 mM potassium phosphate buffer, pH 6.8); Homo sapiens [Patel 2008]
- 0.3 mM for tetrahydrobiopterin (pH 7.0, 10°C, recombinant enzyme); Colwellia psychrerythraea 34H [Leiros 2007]
- 0.3-0.4 mM for L-phenylalanine (native and recombinant enzyme, cofactor 6-methyltetrahydropterin); Homo sapiens [Ledley 1987]
- 0.316 mM for L-phenylalanine (mutant enzyme D139N, at pH 7.4 and 20°C); Chromobacterium violaceum [Ronau 2014]
- 0.318 mM for L-phenylalanine; Homo sapiens [Woo 1974]
- 0.318 mM for L-phenylalanine (wild-type, pH 7.3, 25°C, measurement by continuous PAH activity assay (direct in-well fluorescence detection): Vmax: 2.53 micromol L-Tyr/min/mg (without L-Phe preincubation), 6.59 micromol L-Tyr/min/mg (with L-Phe preincubation)); Homo sapiens [Gersting 2010]
- 0.329 mM for L-phenylalanine (recombinant enzyme); Homo sapiens [Daubner 1997]
- 0.382 mM for L-phenylalanine (cofactor 6-methyltetrahydropterin, recombinant enzyme); Homo sapiens [Martinez 1995]
- 0.393 mM for L-phenylalanine (cofactor 6-methyltetrahydropterin); Homo sapiens [Leandro 2000]
- 0.414 mM for L-phenylalanine (mutant enzyme T254A, in 0.1 M Na-HEPES (pH 7.4) at 30°C); Chromobacterium violaceum [Ronau 2013]
- 0.42 mM for L-phenylalanine (pH 7.0, 25°C, with cofactor 6-methyl-tetrahydrobiopterin, recombinant mutant DELTA 117PheH V379D); Rattus norvegicus [Pavon 2006]
- 0.43 mM for 6-methyltetrahydrobiopterin (pH 7.0, 25°C, mutant E330H); Rattus norvegicus [Li 2008]
- 0.43 mM for 6-methyltetrahydrobiopterin (pH 7.0, 25°C, mutant H285E); Rattus norvegicus [Li 2008]
- 0.43 mM for 6-methyltetrahydrobiopterin (pH 7.0, 25°C, wild-type enzyme); Rattus norvegicus [Li 2008]
- 0.43 mM for L-Phe (pH 7.0, 25°C, wild-type enzyme); Rattus norvegicus [Li 2008]

References:
[Koizumi 1984] Koizumi, S.; Matsushima, Y.; Nagatsu, T.; Linuma, H.; Takeuchi, T.; Umezawa, H. 3,4-Dihydroxystyrene, a novel microbial inhibitor for phenylalanine hydroxylase and other pteridine-dependent monooxygenases (1984), Biochim. Biophys. Acta, 789, 111-118.
[Kaufman 1987b] Kaufman, S. Phenylalanine 4-monooxygenase from rat liver (1987), Methods Enzymol., 142, 3-17.
[Shiman 1987] Shiman, R. Purification and assay of rat liver phenylalanine 4-monooxygenase (1987), Methods Enzymol., 142, 17-27.
[Abita 1987] Abita, J.P.; Blandin-Savoja, F.; Rey, F. Phenylalanine 4-monooxygenase from human liver (1987), Methods Enzymol., 142, 27-35.
[Fujisawa 1987] Fujisawa, H.; Nakata, H. Phenylalanine 4-monooxygenase from Chromobacterium violaceum (1987), Methods Enzymol., 142, 44-49.
[Nakata 1980] Nakata, H.; Fujisawa, H. Purification and characterization of phenylalanine 4-monooxygenase from rat liver (1980), Biochim. Biophys. Acta, 614, 313-327.
[Ledley 1987] Ledley, F.D.; Grenett, H.E.; Woo, S.L.C. Biochemical characterization of recombinant human phenylalanine hydroxylase produced in Escherichia coli (1987), J. Biol. Chem., 262, 2228-2233.
[Abita 1984] Abita, J.P.; Parniak, M.; Kaufman, S. The activation of rat liver phenylalanine hydroxylase by limited proteolysis, lysolecithin, and tocopherol phosphate. Changes in conformation and catalytic properties (1984), J. Biol. Chem., 259, 14560-14566.
[Nakata 1979] Nakata, H.; Yamauchi, T.; Fujisawa, H. Phenylalanine hydroxylase from Chromobacterium violaceum. Purification and characterization (1979), J. Biol. Chem., 254, 1829-1833.
[Letendre 1975] Letendre, C.H.; Dickens, G.; Guroff, G. Phenylalanine hydroxylase from Pseudomonas sp. (ATCC 11299a). Purification, molecular weight, and influence of tyrosine metabolites on activation and hydroxylation (1975), J. Biol. Chem., 250, 6672-6678.
[Woo 1974] Woo, S.L.C.; Gillam, S.S.; Woolf, L.I. The isolation and properties of phenylalanine hydroxylase from human liver (1974), Biochem. J., 139, 741-749.
[Shiman 1994a] Shiman, R.; Gray, D.W.; Hill, M.A. Regulation of rat liver phenylalanine hydroxylase. I. Kinetic properties of the enzyme's iron and enzyme reduction site (1994), J. Biol. Chem., 269, 24637-24646.
[Shiman 1994b] Shiman, R.; Xia, T.; Hill, M.A.; Gray, D.W. Regulation of rat liver phenylalanine hydroxylase. II. Substrate binding and the role of activation in the control of enzymic activity (1994), J. Biol. Chem., 269, 24647-24656.
[Kowlessur 1995] Kowlessur, D.; Yang, X.J.; Kaufman, S. Further studies of the role of Ser-16 in the regulation of the activity of phenylalanine hydroxylase (1995), Proc. Natl. Acad. Sci. USA, 92, 4743-4747.
[Martinez 1995] Martinez, A.; Knappskog, P.M.; Olafsdottir, S.; Doskeland, A.P.; Eiken, H.G.; Svebak, R.M.; Bozzini, M.; Apold, J.; Flatmark, T. Expression of recombinant human phenylalanine hydroxylase as fusion protein in Escherichia coli circumvents proteolytic degradation by host cell proteases. Isolation and characterization of the wild-type enzyme (1995), Biochem. J., 306, 589-597.
[Kappock 1995] Kappock, T.J.; Harkins, P.C.; Friedenberg, S.; Caradonna, J.P. Spectroscopic and kinetic properties of unphosphorylated rat hepatic phenylalanine hydroxylase expressed in Escherichia coli. Comparison of resting and activated states (1995), J. Biol. Chem., 270, 30532-30544.
[Carr 1995] Carr, R.T.; Balasubramanian, S.; Hawkins, P.C.D.; Benkovic, S.J. Mechanism of metal-independent hydroxylation by Chromobacterium violaceum phenylalanine hydroxylase (1995), Biochemistry, 34, 7525-7532.
[Kowlessur 1996] Kowlessur, D.; Citron, B.A.; Kaufman, S. Recombinant human phenylalanine hydroxylase: novel regulatory and structural properties (1996), Arch. Biochem. Biophys., 333, 85-95.
[Knappskog 1996] Knappskog, P.M.; Flatmark, T.; Aarden, J.M.; Haavik, J.; Martinez, A. Structure/function relationships in human phenylalanine hydroxylase. Effect of terminal deletions on the oligomerization, activation and cooperativity of substrate binding to the enzyme (1996), Eur. J. Biochem., 242, 813-821.
[Knappskog 1997] Knappskog, P.M.; Martinez, A. Effect of mutations at Cys237 on the activation state and activity of human phenylalanine hydroxylase (1997), FEBS Lett., 409, 7-11.
[Daubner 1997] Daubner, S.C.; Hillas, P.J.; Fitzpatrick, P.F. Expression and characterization of the catalytic domain of human phenylalanine hydroxylase (1997), Arch. Biochem. Biophys., 348, 295-302.
[Leandro 2000] Leandro, P.; Rivera, I.; Lechner, M.C.; de Almeida, I.T.; Konecki, D. The V388M mutation results in a kinetic variant form of phenylalanine hydroxylase (2000), Mol. Genet. Metab., 69, 204-212.
[Thorolfsson 2003] Thorolfsson, M.; Teigen, K.; Martinez, A. Activation of phenylalanine hydroxylase: effect of substitutions at Arg68 and Cys237 (2003), Biochemistry, 42, 3419-3428.
[Goreish 2004] Goreish, A.H.; Bednar, S.; Jones, H.; Mitchell, S.C.; Steventon, G.B. Phenylalanine 4-monooxygenase and the S-oxidation of S-carboxymethyl-L-cysteine (2004), Drug Metabol. Drug Interact., 20, 159-174.
[Volner 2003] Volner, A.; Zoidakis, J.; Abu-Omar, M.M. Order of substrate binding in bacterial phenylalanine hydroxylase and its mechanistic implication for pterin-dependent oxygenases (2003), J. Biol. Inorg. Chem., 8, 121-128.
[Miranda 2005] Miranda, F.F.; Kolberg, M.; Andersson, K.K.; Geraldes, C.F.; Martinez, A. The active site residue tyrosine 325 influences iron binding and coupling efficiency in human phenylalanine hydroxylase (2005), J. Inorg. Biochem., 99, 1320-1328.
[Pavon 2006] Pavon, J.A.; Fitzpatrick, P.F. Insights into the catalytic mechanisms of phenylalanine and tryptophan hydroxylase from kinetic isotope effects on aromatic hydroxylation (2006), Biochemistry, 45, 11030-11037.
[Han 2006] Han, A.Y.; Lee, A.Q.; Abu-Omar, M.M. EPR and UV-Vis studies of the nitric oxide adducts of bacterial phenylalanine hydroxylase: effects of cofactor and substrate on the iron environment (2006), Inorg. Chem., 45, 4277-4283.
[Li 2008] Li, J.; Fitzpatrick, P.F. Characterization of metal ligand mutants of phenylalanine hydroxylase: Insights into the plasticity of a 2-histidine-1-carboxylate triad (2008), Arch. Biochem. Biophys., 475, 164-168.
[Calvo 2008] Calvo, A.C.; Pey, A.L.; Ying, M.; Loer, C.M.; Martinez, A. Anabolic function of phenylalanine hydroxylase in Caenorhabditis elegans (2008), FASEB J., 22, 3046-3058.
[Loaiza 2008] Loaiza, A.; Armstrong, K.M.; Baker, B.M.; Abu-Omar, M.M. Kinetics of thermal unfolding of phenylalanine hydroxylase variants containing different metal cofactors (FeII, CoII, and ZnII) and their isokinetic relationship (2008), Inorg. Chem., 47, 4877-4883.
[Leiros 2007] Leiros, H.K.; Pey, A.L.; Innselset, M.; Moe, E.; Leiros, I.; Steen, I.H.; Martinez, A. Structure of phenylalanine hydroxylase from Colwellia psychrerythraea 34H, a monomeric cold active enzyme with local flexibility around the active site and high overall stability (2007), J. Biol. Chem., 282, 21973-21986.
[Patel 2007] Patel, N.G.; Iliadou, C.; Boonyapiwat, B.; Barlow, D.J.; Forbes, B.; Mitchell, S.C.; Steventon, G.B. Enzyme kinetic and molecular modelling studies of sulphur-containing substrates of phenylalanine 4-monooxygenase (2007), J. Enzyme Inhib. Med. Chem., 23, 958-63.
[Boonyapiwat 2008] Boonyapiwat, B.; Forbes, B.; Mitchell, S.; Steventon, G.B. Phenylalanine 4-monooxygenase and the S-oxidation of S-carboxymethyl-L-cysteine by human cytosolic fractions (2008), Drug Metabol. Drug Interact., 23, 261-282.
[Steventon 2009a] Steventon, G.B.; Mitchell, S.C. Phenylalanine 4-monooxygenase and the role of endobiotic metabolism enzymes in xenobiotic biotransformation (2009), Expert. Opin. Drug Metab. Toxicol., 5, 1213-1221.
[Kino 2009] Kino, K.; Hara, R.; Nozawa, A. Enhancement of L-tryptophan 5-hydroxylation activity by structure-based modification of L-phenylalanine 4-hydroxylase from Chromobacterium violaceum (2009), J. Biosci. Bioeng., 108, 184-189.
[Patel 2008] Patel, N.; Iliadou, C.; Boonyapiwat, B.; Barlow, D.; Forbes, B.; Mitchell, S.; Steventon, G. Enzyme kinetic and molecular modelling studies of sulphur-containing substrates of phenylalanine 4-monooxygenase (2008), J. Enzyme Inhib. Med. Chem., 23, 958-963.
[Dobrowolski 2009b] Dobrowolski, S.F.; Pey, A.L.; Koch, R.; Levy, H.; Ellingson, C.C.; Naylor, E.W.; Martinez, A. Biochemical characterization of mutant phenylalanine hydroxylase enzymes and correlation with clinical presentation in hyperphenylalaninaemic patients (2009), J. Inherit. Metab. Dis., 32, 10-21.
[Steventon 2009b] Steventon, G.B.; Mitchell, S.C.; Perez, B.; Desviat, L.R.; Ugarte, M. The activity of wild type and mutant phenylalanine hydroxylase with respect to the C-oxidation of phenylalanine and the S-oxidation of S-carboxymethyl-L-cysteine (2009), Mol. Genet. Metab., 96, 27-31.
[Gunasekera 2009] Gunasekera, R.S.; Hyland, K. In vivo regulation of phenylalanine hydroxylase in the genetic mutant hph-1 mouse model (2009), Mol. Genet. Metab., 98, 264-272.
[Flydal 2010] Flydal, M.I.; Mohn, T.C.; Pey, A.L.; Siltberg-Liberles, J.; Teigen, K.; Martinez, A. Superstoichiometric binding of L-Phe to phenylalanine hydroxylase from Caenorhabditis elegans: evolutionary implications (2010), Amino Acids, 39, 1463-1475.
[Gersting 2010] Gersting, S.W.; Staudigl, M.; Truger, M.S.; Messing, D.D.; Danecka, M.K.; Sommerhoff, C.P.; Kemter, K.F.; Muntau, A.C. Activation of phenylalanine hydroxylase induces positive cooperativity toward the natural cofactor (2010), J. Biol. Chem., 285, 30686-30697.
[Boonyapiwat 2011] Boonyapiwat, B.; Mitchell, S.; Steventon, G. Recombinant heteromeric phenylalanine monooxygenase and the oxygenation of carbon and sulfur substrates (2011), J. Pharm. Pharmacol., 63, 558-564.
[Antypa 2010] Antypa, A.; Rebello, C.; Biernacka, A.; Krajewski, K.; Cassam, J.; Mitchell, S.C.; Steventon, G.B. Post-translational activation of human phenylalanine 4-monooxygenase from an endobiotic to a xenobiotic enzyme by reactive oxygen and reactive nitrogen species (2010), Xenobiotica, 40, 319-330.
[Ronau 2013] Ronau, J.A.; Paul, L.N.; Fuchs, J.E.; Corn, I.R.; Wagner, K.T.; Liedl, K.R.; Abu-Omar, M.M.; Das, C. An additional substrate binding site in a bacterial phenylalanine hydroxylase (2013), Eur. Biophys. J., 42, 691-708.
[Kim 2012] Kim, H.L.; Park, M.B.; Kim, Y.; Yang, Y.G.; Lee, S.W.; Zhuang, N.; Lee, K.H.; Park, Y.S. Dictyostelium phenylalanine hydroxylase is activated by its substrate phenylalanine (2012), FEBS Lett., 586, 3596-3600.
[Flydal 2012] Flydal, M.I.; Chatfield, C.H.; Zheng, H.; Gunderson, F.F.; Aubi, O.; Cianciotto, N.P.; Martinez, A. Phenylalanine hydroxylase from Legionella pneumophila is a thermostable enzyme with a major functional role in pyomelanin synthesis (2012), PLoS ONE, 7, e46209.
[Ronau 2014] Ronau, J.A.; Paul, L.N.; Fuchs, J.E.; Liedl, K.R.; Abu-Omar, M.M.; Das, C. A conserved acidic residue in phenylalanine hydroxylase contributes to cofactor affinity and catalysis (2014), Biochemistry, 53, 6834-6848 .
[Leandro 2017a] Leandro, J.; Stokka, A.J.; Teigen, K.; Andersen, O.A.; Flatmark, T. Substituting Tyr138 in the active site loop of human phenylalanine hydroxylase affects catalysis and substrate activation (2017), FEBS Open Bio, 7, 1026-1036 .
[Becher 2016] Becher, I.; Werner, T.; Doce, C.; Zaal, E.A.; Toegel, I.; Khan, C.A.; Rueger, A.; Muelbaier, M.; Salzer, E.; Berkers, C.R.; Fitzpatrick, P.F.; Bantscheff, M.; Savitski, M.M. Thermal profiling reveals phenylalanine hydroxylase as an off-target of panobinostat (2016), Nat. Chem. Biol., 12, 908-910 .